Enzyme: alanylphosphatidylglycerol synthase
EC 2.3.2.11
Class: Transferases > Acyltransferases > Aminoacyltransferases
Systematic name: L-alanyl-tRNAAla:phosphatidylglycerol alanyltransferase
Also called: O-alanylphosphatidylglycerol synthase; alanyl phosphatidylglycerol synthetase

Reaction
- L-alanyl-tRNAAla + phosphatidylglycerol = tRNAAla + 3-O-L-alanyl-1-O-phosphatidylglycerol

Reactions in KEGG
- L-Alanyl-tRNA + Phosphatidylglycerol <=> tRNA(Ala) + 3-O-L-Alanyl-1-O-phosphatidylglycerol (R03039)

Substrates
- L-alanyl-tRNA(Ala); phosphatidylglycerol

Products
- tRNA(Ala); 3-O-L-alanyl-1-O-phosphatidylglycerol

History
- EC 2.3.2.11 created 1972, modified 2013

References
- Gould RM et al. Participation of aminoacyl transfer ribonucleic acid in aminoacyl phosphatidylglycerol synthesis. II. Specificity of alanyl phosphatidylglycerol synthetase. J Biol Chem 243:3096-104 (1968) PMID:4297471
